NP attenuated metabolic reprogramming in pulmonary hypertension
Antioxidant-Conjugated Peptide Attenuated Metabolic Reprogramming in Pulmonary Hypertension. Mathews Valuparampil Varghese, et al. Antioxidants (Basel). 2020 Feb;9(2):104. PMC7071131, F7

NP attenuated metabolic reprogramming in pulmonary hypertension. In two weeks of sugen/hypoxia, increased nitration induced activation of Akt upregulated the glucose transporter Glut4 to the membrane, and this augmented cellular glucose influx. This results in increased aerobic glycolysis and anaplerosis as well as a reduction in glycogenesis and pentose phosphate pathway. These metabolic derangements result in increased cellular proliferation and vascular remodeling in lung tissue of early PAH. NP treatment balanced cellular glucose influx, glycogen synthesis, and the pentose phosphate pathway. NP corrected the glycolytic shift, improved oxidative phosphorylation, and inhibited anaplerotic reprogramming. Thus, proliferative pathological changes in PAH were found to be prevented with NP treatment. PAH, pulmonary arterial hypertension; NP, nitroxide-conjugated peptide; TCA, tricarboxylic acid cycle; OXPHOS, oxidative phosphorylation.
